Possible Homo sapiens genes, matched automatically to the figure's text: NIT1, NIT2

Caption: IAA biosynthetic pathway in Arabidopsis. (A) Simplified Trp biosynthetic pathway. IGP, indole-3-glycerolphosphate; TSA1, tryptophan synthase alpha; TSB1, tryptophan synthase beta. (B) IPA/YUC Branch; TAA1, Tryptophan Aminotransferase of Arabidopsis-1 (taa1* denotes mutant alleles named sav3, wei8, tir2, and ckrc1); TAR1, TAA1-Related-1; TAR1, TAA1-Related-2; YUC1-YUC11, YUCCA1-YUCCA11 (yuc* denotes multiple yuc mutants yuc1, yuc1-D, yuc2, yuc3, yuc4, yuc5, yuc6, yuc6-1D, yuc6-2D, yuc7, yuc8, yuc9, yuc10); IPA, indole-3-pyruvic acid. (C) IAOx branch. CYP79B2, cytochrome P450 (79B2); CYP79B3, cytochrome P450 (79B3); IAOx, indole-3-acetaldoxime; IG, indole-3-glucosinolate; CAM, camalexin; IAN, indole-3-acetonitrile; NIT1-3, nitrilase1-3; IAM, indole-3-acetamide; AMI1, indole-3-acetamide hydrolase-1. (D) Trp-independent (Trp-I) branch with IGP or indole as the starting substrate. Dashed lines indicate the gene or enzyme has not been identified.
Paper: Auxin and Tryptophan Homeostasis Are Facilitated by the ISS1/VAS1 Aromatic Aminotransferase in Arabidopsis. Michael Pieck, et al. Genetics. 2015 Sep;201(1):185-199. PMC4566262, F1
Pathway figure: IAA biosynthetic pathway in Arabidopsis
